N-alpha-acetyltransferase 60 (gene NAA60, UniProt Q9H7X0, HMDBP11847, locus 16p13.3); also called Histone acetyltransferase type B protein 4, N-acetyltransferase 15, NatF catalytic subunit, HAT4

Organism: Homo sapiens
EC: 2.3.1.259, 2.3.1.48
Specific function: Histone acetyltransferase localized in the Golgi apparatus that mediates acetylation of free histone H4, thereby facilitating nucleosome assembly. Has a preference for free histone H4 'Lys-20'(H4K20ac), 'Lys-79'(H4K79ac) and 'Lys-91' (H4K91ac). Also displays alpha (N-terminal) acetyltransferase activity towards a range of N-terminal sequences including those starting with Met-Lys, Met-Val, Met-Ala and Met-Met. Required for normal chromosomal segregation during anaphase.

Reactions
Acetyl-CoA +peptide = N(alpha)-acetylpeptide+ Coenzyme A + peptide = N(alpha)-acetylpeptide (experimental data)
Acetyl-CoA+[histone] = Coenzyme A+acetyl-[histone] (experimental data)

Associated metabolites
Acetyl-CoA; Coenzyme A

Gene Ontology
Biological process: chromosome segregation; N-terminal peptidyl-methionine acetylation; nucleosome assembly; cell proliferation
Cellular component: Golgi membrane
Molecular function: H4 histone acetyltransferase activity; peptide alpha-N-acetyltransferase activity